CORO7
Organism: Homo sapiens
Identifier: P57737
Protein name: Coronin-7

Regulation collected from pathway and interaction resources:
1. SRC (Proto-oncogene tyrosine-protein kinase Src) activates CORO7 [PhosphoSite, REACH, RLIMS-P, SIGNOR, iPTMnet; PMID 18581049, 33162394]
2. FOXP3 (Forkhead box protein P3) regulates transcription of CORO7 [HTRIdb; PMID 20554955]
3. Phosphorylation at Tyr288 by SRC [PhosphoSite]
4. Phosphorylation at Tyr712 by SRC [PhosphoSite]
5. Phosphorylation at Tyr738 by SRC [PhosphoSite]
6. Phosphorylation at Tyr758 by SRC [PhosphoSite, REACH, RLIMS-P, SIGNOR; PMID 18581049, 33162394]
7. Binding partners, no direction known: KLHL20 [HINT, Lit-BM-17; PMID 24768539, 33961781, 26186194]

Intercellular roles and location: intracellular